L-tryptophan biosynthesis in Azorhizobium caulinodans (strain ATCC 43989 / DSM 5975 / JCM 20966 / LMG 6465 / NBRC 14845 / NCIMB 13405 / ORS 571)

Class: Amino-acid biosynthesis

Sub-pathway: L-tryptophan from chorismate
Step 2 of 5: Anthranilate phosphoribosyltransferase, gene trpD (AZC_2206), UniProt A8I839, EC 2.4.2.18
  N-(5-phospho-beta-D-ribosyl)anthranilate + diphosphate = 5-phospho-alpha-D-ribose 1-diphosphate + anthranilate [RHEA:11768]
  Cofactors: Mg(2+)
  Evidence for the pathway: by sequence model
Step 3 of 5: N-(5'-phosphoribosyl)anthranilate isomerase, gene trpF (AZC_1017), UniProt A8HQ40, EC 5.3.1.24
  N-(5-phospho-beta-D-ribosyl)anthranilate = 1-(2-carboxyphenylamino)-1-deoxy-D-ribulose 5-phosphate [RHEA:21540]
  Evidence for the pathway: by sequence model
Step 4 of 5: Indole-3-glycerol phosphate synthase, gene trpC (AZC_2205), UniProt A8I836, EC 4.1.1.48
  1-(2-carboxyphenylamino)-1-deoxy-D-ribulose 5-phosphate + H(+) = (1S,2R)-1-C-(indol-3-yl)glycerol 3-phosphate + CO2 + H2O [RHEA:23476]
  Evidence for the pathway: by sequence model
Step 5 of 5: Tryptophan synthase alpha chain, gene trpA (AZC_1020), UniProt A8HQ60, EC 4.2.1.20
  (1S,2R)-1-C-(indol-3-yl)glycerol 3-phosphate + L-serine = D-glyceraldehyde 3-phosphate + L-tryptophan + H2O [RHEA:10532]
  Evidence for the pathway: by sequence model
